One subsystem of OptFlux repository model iLB1027, a genome-scale metabolic model of an organism that the file does not name: 1 reaction and 1 gene.
The model file names no subsystems; reactions are grouped by the subsystem or pathway that their identifiers have in BiGG, VMH, KEGG or MetaCyc, so a group may be only a fragment of its pathway.

- Dolichol + CTP → H+ + Dolichyl phosphate + CDP in the cytoplasm. Dolichol kinase (EC 2.7.1.108), encoded by G_308791.

Subsystem: Glycoprotein Metabolism